RBCK1 (RanBP-type and C3HC4-type zinc finger containing 1)
Signalling relations curated in SPIKE. Organism: Homo sapiens.

Interacts with: ZMYND10 (Y2H) [PMID 19549727]; UBE2D4 (Y2H) [PMID 19549727]; UBE2L6 (Y2H) [PMID 19549727]; RNF31 [PMID 17006537]; UBE2G1 (Y2H) [PMID 19549727]; UBE2L3 (Y2H) [PMID 19549727]; CHGB (Y2H) [PMID 16169070]; POLR1E (IP) [PMID 17353931]; UBE2S (Y2H) [PMID 19549727]